A KEGG ortholog group

## Pathways
Wnt signaling pathway (map04310)

The ortholog described above: calcyclin binding protein
KEGG ortholog K04507
Symbol: CACYBP, SIP

## Genes in model organisms
Homo sapiens (human): CACYBP
Mus musculus (house mouse): Cacybp
Drosophila melanogaster (fruit fly): CG3226
Arabidopsis thaliana (thale cress): AT1G30070
Rattus norvegicus (rat): Cacybp
Danio rerio (zebrafish): cacybp
Oryza sativa japonica (Japanese rice): 4325302

## References
Santelli E et al. Structural analysis of Siah1-Siah-interacting protein interactions and insights into the assembly of an E3 ligase multiprotein complex. J Biol Chem 280:34278-87 (2005) doi:10.1074/jbc.M506707200
